Candidate Homo sapiens genes, from OCR of the figure and alias matching: GYPE, GPI, EEF1A2

Caption: Schematic of the classic model of motor loops between the cortex and the basal ganglia.Note the excitatory glutamatergic connections (red) and the inhibitory GABA-ergic neurons (blue). Direct and indirect connections are highlighted with dissociated dopamine receptor associations. The hyperdirect pathway between cortex and subthalamic nucleus (STN) is also shown. DBS treatment for PD involves implantation of electrodes into the STN, globus pallidus interna (GPi) or thalamus depending on the patient phenotype. D1 and D2 dopamine receptors are excited and inhibited by dopamine released from the substantia nigra pars compacta. GPe, globus pallidus externa. Adapted with permission [].
Paper: Focusing Brain Therapeutic Interventions in Space and Time for Parkinson’s Disease. S. Little, et al. Curr Biol. ;24(18):R898-R909. PMC4813760, F1
Pathway figure: Schematic of the classic model of motor loops between the cortex and the basal ganglia.Note the excitatory glutamatergic connections (red) and the inhibitory GABA-ergic neurons (blue)
